The Bispidine Scafford Transporter (BST) Family (TC 1.D.237)

Transporter Classification Database family. Class 1: Channels/Pores; subclass 1.D: Non-Ribosomally Synthesized Channels.

The Bispidine Scafford Transporter (BST) Family The development of designer topological structures is a synthetically challenging endeavor. Singh et al. 2023 presented bispidine as a platform for the design of molecules with various topologies and functions. Bispidine-based acyclic molecules show S-shape topologies. Single crystal X-ray analyses revealed that this molecules exist in the solid state as two conformational enantiomers. Bispidine-based designer macrocycles were synthesized and investigated for their ionophoric properties. Patch clamp experiments revealed that these macrocycles transport non-specifically both anions and cations with at least a 10-fold higher chloride conductance over cations under the given experimental conditions. The results indicated that the self-assembling macrocycles form tubular assemblies. This work highlights the utility of non-conventional dihydrogen interactions in nanotube fabrication (Singh et al. 2023).